An enzyme class
Reactions measured:
- NAD+ + H2O + Phenylacetaldehyde <-> NADH + H+ + Phenylacetic acid
- H2O + NADP+ + Phenylacetaldehyde <-> H+ + NADPH + Phenylacetic acid
- H2O + NADP+ + Glutaral <-> H+ + NADPH + 5-Oxopentanoate
- H2O + NADP+ + Propanal <-> H+ + NADPH + Propanoate
- H2O + NADP+ + Acetaldehyde <-> H+ + NADPH + Acetate

EC 1.2.1.39, phenylacetaldehyde dehydrogenase (SABIO-RK enzyme)
Other names: phenylacetaldehyde:NAD+ oxidoreductase
Class: Oxidoreductases > Acting on the aldehyde or oxo group of donors > With NAD(+) or NADP(+) as acceptor